msd-1 (WB:WBGene00009680)
Organism: Caenorhabditis elegans
Type: Gene Ontology causal activity model

Other statements:
- msd-2 (located in cell body (part of sperm)) [direct assay: PMID 15975936]
- msd-2 (located in pseudopodium (part of sperm)) [direct assay: PMID 15975936]